metiprenaline
Homo sapiens, Comparative Toxicogenomics Database, MeSH C008401

Metiprenaline results in decreased activity of protein:
- SLC22A3 (PMID 12110607)

Interactions in context:
- metiprenaline inhibits the reaction [SLC22A3 protein results in increased uptake of 1-Methyl-4-phenylpyridinium] (PMID 12110607)
